SEED subsystem: Bacterial Cytoskeleton

The cytoskeletal structures play important roles in cell division, cell polarity, cell shape regulation, plasmid partition.
Prokaryotic cells contain homologs for each of the three major groups of eukaryotic cytoskeletal proteins, i.e.,
actin,
tubulin, and
intermediate filament proteins.
In addition, they have a fourth group, the MinD-ParA group, that appears to be unique to bacteria.
The three-dimensional structures of the eukaryotic and prokaryotic actin and tubulin homologs are generally quite similar despite relatively modest sequence homology in many cases.
Eukaryotic and prokaryotic cytoskeletal proteins also share two important properties:
First, they self-assemble into filamentous polymers in vitro in the presence of ATP (for most of the proteins) or GTP (for tubulin and tubulin homologs).
Second, they are organized into ordered long-range structures within the cell.

Literature:
Cytoskeletal elements in bacteria. Graumann PL Current opinion in microbiology 2004 Dec, PMID 15556027
The bacterial cytoskeleton. Shih YL Microbiology and molecular biology reviews : MMBR 2006 Sep, PMID 16959967
Structural/functional homology between the bacterial and eukaryotic cytoskeletons. Amos LA Current opinion in cell biology 2004 Feb, PMID 15037301